Sox18 (MGI:MGI:103559)
GO-CAM causal activity model. Organism: Mus musculus.

Annotated activities:
- Sox18 has DNA binding [PMID 12446692]
- Sox18 has DNA-binding transcription factor activity [PMID 10742113]
- Sox18 has DNA-binding transcription factor activity, RNA polymerase II-specific [PMID 22344693]
- Sox18 acts causally upstream of or within negative regulation of DNA-templated transcription [PMID 18931657]
- Sox18 acts causally upstream of or within lymphangiogenesis [PMID 18931657]
- Sox18 acts causally upstream of or within stem cell fate specification [PMID 20228271]
- Sox18 acts causally upstream of or within lymphatic endothelial cell differentiation [PMID 18931657]
- Sox18 acts causally upstream of or within regulation of stem cell proliferation [PMID 20228271]
- Sox18 acts causally upstream of or within not in utero embryonic development [PMID 11094083]
- Sox18 acts causally upstream of or within vasculature development [PMID 19429912]
- Sox18 acts causally upstream of or within lymph vessel development [PMID 291594]
- Sox18 acts causally upstream of or within not heart development [PMID 11094083]
- Sox18 acts causally upstream of or within heart development [PMID 10742113]
- Sox18 acts causally upstream of or within regulation of DNA-templated transcription [PMID 12446692]
- Sox18 acts causally upstream of or within in utero embryonic development [PMID 18931657]
- Sox18 acts causally upstream of or within blood vessel development [PMID 19429912]
- Sox18 acts causally upstream of or within endocardial cell differentiation [PMID 17610846]
- Sox18 acts causally upstream of or within hair follicle development [PMID 11094083]
- Sox18 acts causally upstream of or within vasculogenesis [PMID 16895970]
- Sox18 acts causally upstream of or within angiogenesis [PMID 16895970]
- Sox18 acts causally upstream of or within positive regulation of DNA-templated transcription [PMID 18931657]
- Sox18 acts causally upstream of or within cell maturation [PMID 20228271]
- Sox18 acts causally upstream of or within endocardium formation [PMID 17610846]
- Sox18 acts causally upstream of or within embryonic heart tube development [PMID 17610846]
- Sox18 has protein binding; input Pou5f1 [PMID 22344693]
- Sox18 has sequence-specific DNA binding [PMID 7651823]
- Sox18 has transcription cis-regulatory region binding [PMID 14634005]
Other statements:
- Sox18 (located in nucleus) [PMID 12446692]
- Sox18 (part of transcription regulator complex) [PMID 22344693]